cinnamaldehyde
Homo sapiens, Comparative Toxicogenomics Database, MeSH C012843

Cinnamaldehyde results in increased expression of mRNA:
- ABCC3, ABHD12B, ADAM23, ADK, ADM, AKR1C1, ALS2, ARHGAP23, ATP11A, BCAP29, CCDC34, CD86, CES1, COL7A1, CREM, CRIM1, CXCL8, DMTN, DYNLRB1, EPAS1, FCGR2B, FCGR2C, FTH1, G6PD, GPR21, HFE, HTATIP2, IL1B, ITGA11, LHFPL6, LRP12, MAGIX, MAPKAPK5, NBPF10, NINL, PANX2, PDE3B, PHLDA2, PIR, PPFIBP1, PRDM5, SGCD, SLC14A1, SLC1A2, SLC26A7, SLC2A13, SLC8A1, SMAD2, SNX24, SRSF11, STAU2, SUFU, THNSL2, TLR4, TNFRSF21, UBE2D1, ZDHHC21, ZNF442, ZNF506, ZNF639 (PMID 19524605)
- CASP1, CDKN1A, CYP7A1, DDIT3, EGR1, FMO5, GPX2, GSR, LTA, MDM2, NCF1, POR, SERPINE1, SRXN1, TXNRD1 (PMID 19000754)
- AKR1B10, CCL20, CXCL1, CXCL14, CXCR1, CYP1A1, DUSP1, FABP4, ICAM1, IL18, MMP3, PTGS2, SERPINB3 (PMID 30806763)
- FZD2, GCLC, GCLM, HMOX1, HSPA1B, SLC7A11, TRIM16, UGP2 (PMID 17178418)
- AMPD3, FTL, MYC, SEL1L3, SQSTM1, TRIM16L (PMID 24211530)
- ATF3, DNAJB4, HSPA6, HSPH1 (PMID 23999411)
- IL7R, NOTCH3, PMAIP1 (PMID 20713136)
- AKR1C2 (PMID 25724174)
- CD83 (PMID 27196738)
- GLRX (PMID 20351055)
- IL1A (PMID 25290854)
- NQO1 (PMID 18482591)
- PPBP (PMID 23624239)
- TNF (PMID 20385217)

Cinnamaldehyde results in decreased expression of mRNA:
- CCN2, CLK2, DDIT4, DNMT3B, DUSP6, FGFR2, INSIG1, JUND, MAP2K2, MARK4, PPP1R10, SLC35D2, TGFB1I1, TP53 (PMID 17178418)
- CNOT2, EAF2, IFI27, IFI44L, LMCD1, MX1, RTN4RL1, STK24 (PMID 19524605)
- CREB1, NFKB1 (PMID 20385217)
- SYNE2, TNNT2 (PMID 24211530)
- TTN, UNG (PMID 19000754)

Cinnamaldehyde results in increased expression of protein:
- HMOX1, TXNRD1 (PMID 18304597)
- BAX (PMID 15566391)
- CD274 (PMID 20488241)
- CD86 (PMID 19665512)
- CDKN1A (PMID 19000754)
- CXCL8 (PMID 25290854)
- GCLC (PMID 21469739)
- ICAM1 (PMID 30806763)
- IL18 (PMID 23063874)
- KEAP1 (PMID 19033392)
- NFE2L2 (PMID 18482591)

Cinnamaldehyde results in increased metabolism of protein:
- ACTB, ALB, EIF3A, H4C1, HBB, HNRNPK, HSP90AA1, HSPA8, LMNA, PKM (PMID 29267982)

Cinnamaldehyde results in decreased expression of protein:
- BCL2, BIRC2, BIRC3, XIAP (PMID 15566391)
- CLEC4A (PMID 23624239)
- MCL1 (PMID 15964311)
- MYC (PMID 21729535)

Cinnamaldehyde results in increased activity of protein:
- CASP3 (PMID 15566391)
- CASP8 (PMID 15964311)
- GLRX (PMID 20351055)
- NQO1 (PMID 18482591)
- TRPA1 (PMID 20720158)

Cinnamaldehyde results in increased secretion of protein:
- CCL4, IL16 (PMID 30806763)
- CCL3 (PMID 23624239)
- CCL5 (PMID 20488241)
- CXCL8 (PMID 18494145)

Cinnamaldehyde affects the localization of protein:
- CYCS, DIABLO, HTRA2 (PMID 15566391)
- NFE2L2 (PMID 18304597)

Cinnamaldehyde analog results in decreased expression of protein:
- BCL2, FOS, JUN (PMID 17510524)

Cinnamaldehyde analog results in increased expression of protein:
- HMOX1, NFE2L2 (PMID 18482591)
- CASP3 (PMID 17510524)

Cinnamaldehyde results in increased phosphorylation of protein:
- AKT1, MAPK8 (PMID 21469739)

Cinnamaldehyde results in increased cleavage of protein:
- BID (PMID 15964311)
- CASP3 (PMID 19000754)

Cinnamaldehyde analog results in increased expression of mRNA:
- HMOX1, NQO1 (PMID 18482591)

Cinnamaldehyde results in increased activity of promoter:
- AKR1C2 (PMID 21195160)

Cinnamaldehyde analog results in increased activity of protein:
- CASP3 (PMID 16343908)

Cinnamaldehyde analog results in decreased activity of protein:
- CDC25B (PMID 16343908)

Cinnamaldehyde results in decreased phosphorylation of protein:
- CRKL (PMID 21729535)

Cinnamaldehyde results in decreased activity of protein:
- CYP2A6 (PMID 32496054)

Cinnamaldehyde results in decreased mutagenesis of gene:
- HPRT1 (PMID 17178418)

Cinnamaldehyde analog results in increased cleavage of protein:
- PARP1 (PMID 16343908)

Cinnamaldehyde results in increased glutathionylation of protein:
- RELA (PMID 20351055)

Interactions in context:
- NFE2L2 mRNA promotes the reaction [cinnamaldehyde results in increased expression of AKR1C2 mRNA] (PMID 26244607)
- BACH1 mRNA promotes the reaction [cinnamaldehyde results in increased expression of HMOX1 mRNA] (PMID 26244607)
- Vitamin E inhibits the reaction [cinnamaldehyde results in increased expression of BAX protein] (PMID 15566391)
- Vitamin E inhibits the reaction [cinnamaldehyde results in decreased expression of BCL2 protein] (PMID 15566391)
- Vitamin E inhibits the reaction [cinnamaldehyde results in decreased expression of BIRC2 protein] (PMID 15566391)
- Vitamin E inhibits the reaction [cinnamaldehyde results in decreased expression of BIRC3 protein] (PMID 15566391)
- Vitamin E inhibits the reaction [cinnamaldehyde results in increased activity of CASP3 protein] (PMID 15566391)
- Betamethasone inhibits the reaction [cinnamaldehyde results in increased expression of CXCL8 mRNA] (PMID 20090409)
- cinnamaldehyde affects the reaction [ethylhexadecyldimethylammonium results in increased expression of CXCL8 mRNA] (PMID 37089166)
- cinnamaldehyde results in increased expression of and results in increased secretion of CXCL8 protein (PMID 23624239)
- NFE2L2 protein affects the reaction [[ethylhexadecyldimethylammonium co-treated with cinnamaldehyde] results in increased expression of CXCL8 mRNA] (PMID 37089166)
- [NFE2L2 protein affects the susceptibility to cinnamaldehyde] which affects the expression of CXCL8 mRNA (PMID 37089166)
- SB 203580 affects the reaction [cinnamaldehyde results in increased secretion of CXCL8 protein] (PMID 18494145)
- Tacrolimus inhibits the reaction [cinnamaldehyde results in increased expression of CXCL8 mRNA] (PMID 20090409)
- Vitamin E inhibits the reaction [cinnamaldehyde affects the localization of CYCS protein] (PMID 15566391)
- [cinnamaldehyde results in decreased activity of CYP2A6 protein] which results in decreased hydroxylation of 3-cyanocoumarin (PMID 32496054)
- [[cinnamaldehyde results in decreased activity of CYP2A6 protein] which results in decreased hydroxylation of 3-cyanocoumarin] which results in decreased chemical synthesis of 3-cyano-7-hydroxycoumarin (PMID 32496054)
- Vitamin E inhibits the reaction [cinnamaldehyde affects the localization of DIABLO protein] (PMID 15566391)
- edelfosine inhibits the reaction [F2RL1 protein promotes the reaction [cinnamaldehyde results in increased activity of TRPA1 protein]] (PMID 17571167)
- F2RL1 protein promotes the reaction [cinnamaldehyde results in increased activity of TRPA1 protein] (PMID 17571167)
- 2-(2-amino-3-methoxyphenyl)-4H-1-benzopyran-4-one inhibits the reaction [cinnamaldehyde results in increased expression of GCLC protein] (PMID 21469739)
- 2-(4-morpholinyl)-8-phenyl-4H-1-benzopyran-4-one inhibits the reaction [cinnamaldehyde results in increased expression of GCLC protein] (PMID 21469739)
- [cinnamaldehyde results in increased activity of NFE2L2 protein] which results in increased expression of GCLC mRNA (PMID 20351055)
- NFE2L2 mRNA affects the reaction [cinnamaldehyde results in increased expression of GCLC protein] (PMID 21469739)
- pyrazolanthrone inhibits the reaction [cinnamaldehyde results in increased expression of GCLC protein] (PMID 21469739)
- [cinnamaldehyde results in increased activity of NFE2L2 protein] which results in increased expression of GCLM mRNA (PMID 20351055)
- [Cadmium Chloride affects the activity of GLRX protein] inhibits the reaction [cinnamaldehyde results in increased glutathionylation of RELA protein] (PMID 20351055)
- [cinnamaldehyde results in increased activity of GLRX protein] inhibits the reaction [TNF protein affects the localization of RELA protein] (PMID 20351055)
- [cinnamaldehyde results in increased activity of GLRX protein] inhibits the reaction [TNF protein results in increased expression of ICAM1 protein] (PMID 20351055)
- [cinnamaldehyde results in increased activity of GLRX protein] which results in increased glutathionylation of RELA protein (PMID 20351055)
- cinnamaldehyde binds to and results in decreased activity of GSTP1 protein (PMID 9463521)
- 2-(2-amino-3-methoxyphenyl)-4H-1-benzopyran-4-one inhibits the reaction [cinnamaldehyde results in increased expression of HMOX1 protein] (PMID 21469739)
- 2-(4-morpholinyl)-8-phenyl-4H-1-benzopyran-4-one inhibits the reaction [cinnamaldehyde results in increased expression of HMOX1 protein] (PMID 21469739)
- [ethylhexadecyldimethylammonium co-treated with cinnamaldehyde] results in increased expression of HMOX1 mRNA (PMID 37089166)
- [ethylhexadecyldimethylammonium co-treated with cinnamaldehyde] results in increased expression of HMOX1 protein (PMID 37089166)
- NFE2L2 mRNA promotes the reaction [cinnamaldehyde results in increased expression of HMOX1 mRNA] (PMID 26244607)
- pyrazolanthrone inhibits the reaction [cinnamaldehyde results in increased expression of HMOX1 protein] (PMID 21469739)
- Vitamin E inhibits the reaction [cinnamaldehyde affects the localization of HTRA2 protein] (PMID 15566391)
- Buthionine Sulfoximine inhibits the reaction [cinnamaldehyde inhibits the reaction [TNF protein results in increased expression of ICAM1 protein]] (PMID 20351055)
- cinnamaldehyde inhibits the reaction [TNF protein results in increased expression of ICAM1 protein] (PMID 20351055)
- [cinnamaldehyde results in increased activity of NFE2L2 protein] inhibits the reaction [TNF protein results in increased expression of ICAM1 protein] (PMID 20351055)
- cinnamaldehyde results in increased expression of and results in increased secretion of IL16 protein (PMID 23624239)
- [ethylhexadecyldimethylammonium co-treated with cinnamaldehyde] results in increased expression of IL1A mRNA (PMID 37089166)
- NFE2L2 protein affects the reaction [[ethylhexadecyldimethylammonium co-treated with cinnamaldehyde] results in increased expression of IL1A mRNA] (PMID 37089166)
- [NFE2L2 protein affects the susceptibility to cinnamaldehyde] which affects the expression of IL1A mRNA (PMID 37089166)
- cinnamaldehyde inhibits the reaction [[Lipopolysaccharides co-treated with Tetradecanoylphorbol Acetate] results in increased secretion of IL1B protein] (PMID 21807015)
- [ethylhexadecyldimethylammonium co-treated with cinnamaldehyde] results in increased expression of IL1B mRNA (PMID 37089166)
- NFE2L2 protein affects the reaction [[ethylhexadecyldimethylammonium co-treated with cinnamaldehyde] results in increased expression of IL1B mRNA] (PMID 37089166)
- [NFE2L2 protein affects the susceptibility to cinnamaldehyde] which affects the expression of IL1B mRNA (PMID 37089166)
- NFE2L2 protein affects the reaction [[ethylhexadecyldimethylammonium co-treated with cinnamaldehyde] results in increased expression of IL23A mRNA] (PMID 37089166)
- [NFE2L2 protein affects the susceptibility to cinnamaldehyde] which affects the expression of IL23A mRNA (PMID 37089166)
- cinnamaldehyde affects the reaction [ethylhexadecyldimethylammonium results in increased expression of IL24 mRNA] (PMID 37089166)
- NFE2L2 protein affects the reaction [[ethylhexadecyldimethylammonium co-treated with cinnamaldehyde] results in increased expression of IL24 mRNA] (PMID 37089166)
- [NFE2L2 protein affects the susceptibility to cinnamaldehyde] which affects the expression of IL24 mRNA (PMID 37089166)
- cinnamaldehyde affects the reaction [ethylhexadecyldimethylammonium results in increased expression of IL6 mRNA] (PMID 37089166)
- [ethylhexadecyldimethylammonium co-treated with cinnamaldehyde] results in increased expression of IL6 mRNA (PMID 37089166)
- NFE2L2 protein affects the reaction [[ethylhexadecyldimethylammonium co-treated with cinnamaldehyde] results in increased expression of IL6 mRNA] (PMID 37089166)
- [NFE2L2 protein affects the susceptibility to cinnamaldehyde] which affects the expression of IL6 mRNA (PMID 37089166)
- cinnamaldehyde results in increased phosphorylation of and results in increased activity of MAPK1 protein (PMID 15964311)
- cinnamaldehyde results in increased phosphorylation of and results in increased activity of MAPK14 protein (PMID 15964311)
- pyrazolanthrone inhibits the reaction [cinnamaldehyde results in increased phosphorylation of MAPK14 protein] (PMID 15964311)
- SB 203580 inhibits the reaction [cinnamaldehyde results in increased phosphorylation of MAPK14 protein] (PMID 15964311)
- cinnamaldehyde results in increased phosphorylation of and results in increased activity of MAPK3 protein (PMID 15964311)
- cinnamaldehyde results in increased phosphorylation of and results in increased activity of MAPK8 protein (PMID 15964311)
- pyrazolanthrone inhibits the reaction [cinnamaldehyde results in increased phosphorylation of MAPK8 protein] (PMID 15964311)
- SB 203580 inhibits the reaction [cinnamaldehyde results in increased phosphorylation of MAPK8 protein] (PMID 15964311)
- cinnamaldehyde inhibits the reaction [TGFB1 protein results in increased expression of MMP2 protein] (PMID 28258635)
- [cinnamaldehyde results in increased activity of NFE2L2 protein] inhibits the reaction [TNF protein affects the localization of RELA protein] (PMID 20351055)
- [cinnamaldehyde results in increased activity of NFE2L2 protein] which results in increased glutathionylation of RELA protein (PMID 20351055)
- cinnamaldehyde results in increased expression of and results in increased activity of NFE2L2 protein (PMID 30806763)
- [ethylhexadecyldimethylammonium co-treated with cinnamaldehyde] results in increased expression of NFE2L2 protein (PMID 37089166)
- NFE2L2 protein affects the susceptibility to cinnamaldehyde (PMID 37089166)
- [ethylhexadecyldimethylammonium co-treated with cinnamaldehyde] results in increased expression of NQO1 mRNA (PMID 37089166)
- cinnamaldehyde inhibits the reaction [TGFB1 protein results in increased expression of PLAU protein] (PMID 28258635)
- cinnamaldehyde results in increased expression of and results in increased secretion of PPBP protein (PMID 23624239)
- cinnamaldehyde inhibits the reaction [[Lipopolysaccharides co-treated with Tetradecanoylphorbol Acetate] results in increased expression of PTGS2 mRNA] (PMID 21807015)
- cinnamaldehyde inhibits the reaction [[Lipopolysaccharides co-treated with Tetradecanoylphorbol Acetate] results in increased expression of PTGS2 protein] (PMID 21807015)
- Buthionine Sulfoximine inhibits the reaction [cinnamaldehyde inhibits the reaction [TNF protein affects the localization of RELA protein]] (PMID 20351055)
- [Buthionine Sulfoximine results in decreased abundance of Glutathione] inhibits the reaction [cinnamaldehyde results in increased glutathionylation of RELA protein] (PMID 20351055)
- cinnamaldehyde inhibits the reaction [TNF protein affects the localization of RELA protein] (PMID 20351055)
- [cinnamaldehyde results in increased abundance of Glutathione] which results in increased glutathionylation of RELA protein (PMID 20351055)
- [cinnamaldehyde results in increased abundance of Hydrogen Peroxide] which results in increased glutathionylation of RELA protein (PMID 20351055)
- Dithiothreitol inhibits the reaction [cinnamaldehyde results in increased glutathionylation of RELA protein] (PMID 20351055)
- cinnamaldehyde binds to and results in decreased activity of TBXA2R protein (PMID 17079160)
- cinnamaldehyde inhibits the reaction [lipopolysaccharide, Escherichia coli O111 B4 results in increased secretion of TNF protein] (PMID 17868967)
- cinnamaldehyde inhibits the reaction [[Lipopolysaccharides co-treated with Tetradecanoylphorbol Acetate] results in increased secretion of TNF protein] (PMID 21807015)
- 2-(1,3-dimethyl-2,6-dioxo-1,2,3,6-tetrahydro-7H-purin-7-yl)-N-(4-isopropylphenyl)acetamide inhibits the reaction [cinnamaldehyde results in increased activity of TRPA1 protein] (PMID 20720158)
- [cinnamaldehyde results in increased activity of TRPA1 protein] which results in increased transport of Calcium (PMID 22863862)
- TRPA1 mRNA affects the reaction [cinnamaldehyde results in increased secretion of Serotonin] (PMID 19507004)
- TRPA1 mRNA affects the reaction [cinnamaldehyde results in increased uptake of Calcium] (PMID 19507004)
- TRPA1 mRNA affects the susceptibility to cinnamaldehyde (PMID 19507004)
- TRPA1 protein results in increased susceptibility to cinnamaldehyde (PMID 15046718)
- Acetylcysteine inhibits the reaction [cinnamaldehyde inhibits the reaction [Tunicamycin results in increased splicing of XBP1 mRNA]] (PMID 35840659)
- cinnamaldehyde inhibits the reaction [Tunicamycin results in increased splicing of XBP1 mRNA] (PMID 35840659)
- Vitamin E inhibits the reaction [cinnamaldehyde results in decreased expression of XIAP protein] (PMID 15566391)

Effects on cell and tissue processes:
- [cinnamaldehyde results in decreased aerobic respiration] which results in decreased abundance of Adenosine Triphosphate, in Bronchi, Epithelial Cells, Cells, Cultured, Mitochondria (PMID 30604630)
- Acetylcysteine affects the reaction [cinnamaldehyde results in increased apoptotic process], in Liver, Cell Line, Tumor (PMID 15566391)
- cinnamaldehyde results in increased apoptotic process, in Liver, Cell Line, Tumor (PMID 15566391)
- Vitamin E inhibits the reaction [cinnamaldehyde results in increased apoptotic process], in Liver, Cell Line, Tumor (PMID 15566391)
- [cinnamaldehyde results in decreased canonical glycolysis] which results in decreased abundance of Adenosine Triphosphate, in Bronchi, Epithelial Cells, Cells, Cultured, Mitochondria (PMID 30604630)
- cinnamaldehyde affects cell migration, in Langerhans Cells, Cell Line (PMID 22683935)
- cinnamaldehyde results in increased cell migration, in Skin, Langerhans Cells (PMID 27196738)
- cinnamaldehyde results in increased cell migration, in Gingiva, Langerhans Cells (PMID 27196738)
- cinnamaldehyde results in increased cell migration, in Myeloid Progenitor Cells, Cell Line, Tumor (PMID 27196738)
- cinnamaldehyde results in decreased cell population proliferation, in Keratinocytes, Cell Line (PMID 25290854)
- cinnamaldehyde results in increased cellular response to xenobiotic stimulus, in Myeloid Progenitor Cells, Cell Line, Tumor (PMID 23624239)
- cinnamaldehyde results in increased cellular response to xenobiotic stimulus, in Dendritic Cells, Cells, Cultured (PMID 23624239)
- cinnamaldehyde results in increased cellular response to xenobiotic stimulus, in Skin, Cells, Cultured (PMID 33301901)
- [cinnamaldehyde results in increased cellular response to xenobiotic stimulus] which results in increased regulation of DNA-templated transcription, in Skin, Cells, Cultured (PMID 33301901)
- cinnamaldehyde results in decreased glutathione biosynthetic process, in THP-1 Cells (PMID 30806763)
- cinnamaldehyde results in increased negative regulation of cell population proliferation, in Keratinocytes, Cell Line (PMID 32335162)
- cinnamaldehyde inhibits the reaction [[TGFB1 protein results in increased positive regulation of extracellular matrix disassembly] which results in increased positive regulation of cell migration], in Lung, Cell Line, Tumor (PMID 28258635)
- cinnamaldehyde results in increased positive regulation of leukocyte activation, in Leukocytes, Mononuclear (PMID 11312644)
- cinnamaldehyde results in increased positive regulation of transcription from RNA polymerase II promoter in response to oxidative stress, in Keratinocytes, Cell Line (PMID 32335162)
- cinnamaldehyde results in increased reactive oxygen species biosynthetic process, in THP-1 Cells (PMID 30806763)
- cinnamaldehyde affects regulation of cilium beat frequency involved in ciliary motility, in Bronchi, Epithelial Cells, Cells, Cultured (PMID 30604630)
- cinnamaldehyde affects response to oxidative stress, in Bronchi, Epithelial Cells, Cell Line (PMID 24211530)
